alpha-maltohexaose (cpd40112) in ModelSEED biochemistry

formula C36H62O31, charge 0; SMILES OC[C@H]1O[C@H](O[C@H]2[C@H](O)[C@@H](O)[C@@H](O[C@H]3[C@H](O)[C@@H](O)[C@@H](O[C@H]4[C@H](O)[C@@H](O)[C@@H](O[C@H]5[C@H](O)[C@@H](O)[C@@H](O[C@H]6[C@H](O)[C@@H](O)[C@@H](O)O[C@@H]6CO)O[C@@H]5CO)O[C@@H]4CO)O[C@@H]3CO)O[C@@H]2CO)[C@H](O)[C@@H](O)[C@@H]1O; InChIKey OCIBBXPLUVYKCH-QXVNYKTNSA-N

Synonyms: WURCS=2.0/1,6,5/[a2122h-1a_1-5]/1-1-1-1-1-1/a4-b1_b4-c1_c4-d1_d4-e1_e4-f1; alpha-D-Glcp-(1->4)-alpha-D-Glcp-(1->4)-alpha-D-Glcp-(1->4)-alpha-D-Glcp-(1->4)-alpha-D-Glcp-(1->4)-alpha-D-Glcp; alpha-D-glucopyranosyl-(1->4)-alpha-D-glucopyranosyl-(1->4)-alpha-D-glucopyranosyl-(1->4)-alpha-D-glucopyranosyl-(1->4)-alpha-D-glucopyranosyl-(1->4)-alpha-D-glucopyranose

ChEBI 61953

Formed in:
- Maltose + alpha-maltopentaose <=> beta-D-Glucose + alpha-maltohexaose (rxn49898)
- Phosphate + alpha-maltoheptaose <=> Glucose-1-phosphate + alpha-maltohexaose (rxn49906)
Consumed in:
- Maltose + alpha-maltohexaose <=> beta-D-Glucose + alpha-maltoheptaose (rxn49899)
- Phosphate + alpha-maltohexaose <=> Glucose-1-phosphate + alpha-maltopentaose (rxn49905)